Organism: Pseudomonas aeruginosa PAO1
Location: Outer Membrane Vesicle
General function: glutamate biosynthetic process, oxidation-reduction process
Specific function: catalytic activity, oxidoreductase activity, acting on the CH-NH2 group of donors, glutamate synthase activity

Protein: conserved hypothetical protein (PA3602); also called yerD